Proposed Reaction Pathway for the Synthesis of Bis-Hydrazines
Phosphine Organocatalysis. Hongchao Guo, et al. Chem Rev. 2018 Oct 24;118(20):10049-10293. PMC6218176, S747
